MNXR122692: RXN-11847.c

Reaction: S-adenosyl-L-homocysteine + menaquinol-7 + H(+) = S-adenosyl-L-methionine + 2-demethylmenaquinol-7
Mass and charge balanced.
Compounds:
- S-adenosyl-L-homocysteine (MNXM1102167; chebi:57856), C14H20N6O5S, charge 0, SMILES NC1=NC=NC2=C1N=CN2[C@@H]1O[C@H](CSCC[C@H]([NH3+])C(=O)[O-])[C@@H](O)[C@H]1O
- menaquinol-7 (MNXM12233; chebi:64834), C46H66O2, charge 0, SMILES CC(C)=CCC/C(C)=C/CC/C(C)=C/CC/C(C)=C/CC/C(C)=C/CC/C(C)=C/CC/C(C)=C/CC1=C(C)C(O)=C2C=CC=CC2=C1O
- H(+) (MNXM1; mnx:PROTON), H, charge 1, SMILES [H+]
- S-adenosyl-L-methionine (MNXM1363767; chebi:59789), C15H23N6O5S, charge 1, SMILES C[S+](CC[C@H]([NH3+])C(=O)[O-])C[C@H]1O[C@@H](N2C=NC3=C2N=CN=C3N)[C@H](O)[C@@H]1O
- 2-demethylmenaquinol-7 (MNXM8528; chebi:64806), C45H64O2, charge 0, SMILES CC(C)=CCC/C(C)=C/CC/C(C)=C/CC/C(C)=C/CC/C(C)=C/CC/C(C)=C/CC/C(C)=C/CC1=CC(O)=C2C=CC=CC2=C1O
EC numbers: 2.1.1.163 (demethylmenaquinone methyltransferase)

The same reaction in each source database:
- MetaCyc RXN-9191: S-adenosyl-L-methionine + demethylmenaquinol-7 => menaquinol-7 + S-adenosyl-L-homocysteine + H+
- Rhea 33255: 2-demethylmenaquinol-7 + S-adenosyl-L-methionine = menaquinol-7 + S-adenosyl-L-homocysteine + H(+)
- ModelSEED rxn22187 (RXN-11847.c): S-Adenosyl-L-methionine + DMKH2-7 = S-Adenosyl-homocysteine + H+ + MKH2-7
